MNXR202636: reaction in the MetaNetX namespace

Reaction: 2-oxobutanoate (MNXM159) + glycine (MNXM29) = (2S)-2-aminobutanoate (MNXM17054) + glyoxylate (MNXM69)
Mass and charge balanced.

The same reaction in each source database:
- Rhea 77339: (2S)-2-aminobutanoate + glyoxylate = 2-oxobutanoate + glycine
